MNXR134761: R06889

Reaction: 4-hydroxybenzoate + 2',4'-dihydroxyacetophenone = 2,3-Bis(4-hydroxyphenyl)-1,2-propanediol + O2
Not balanced or not checked.
EC numbers: 1.13.-.-

The same reaction in each source database:
- ModelSEED rxn04698 (R06889): O2 + 2,3-Bis(4-hydroxyphenyl)-1,2-propanediol = 3 H+ + 4-Hydroxybenzoate + Resacetophenone
